Pathway figure: Amyloidogenic pathways of amyloid-beta peptide development in Alzheimer’s disease and islet amyloid polypeptide in diabetes
Paper: Link between Diabetes and Alzheimer’s Disease Due to the Shared Amyloid Aggregation and Deposition Involving Both Neurodegenerative Changes and Neurovascular Damages. Gabriela Dumitrita Stanciu, et al. J Clin Med. 2020 Jun;9(6):1713. PMC7357086, F3

Caption: Amyloidogenic pathways of amyloid-beta peptide development in Alzheimer’s disease and islet amyloid polypeptide in diabetes. (1) Proteolytic cleavage of the transmembrane glycoprotein β-amyloid precursor protein (APP) by beta-secretase (amyloidogenic pathway) into the extracellular sAPPβ and the membrane β-C-terminal membrane-bound (CTF-β) 89/99 or (1′) by alpha secretase resulting into extracellular sAPPα and membrane CTF-α 83 fragment (non-amyloidogenic pathway). (2) Further cleavage of the CTF-β fragments at multiple sites by γ-secretase, resulting in the formation of extracellular Aβ 40–42 monomers and intracellular APP intracellular domain (AICD) that can translocate to the nucleus (2′) CTF-α cleavage by γ-secretase generating non-toxic extracellular P3 peptide and intracellular AICD. (3) Aβ conformational rearrangement from α-helical structure to β-sheet secondary structure monomers. (4) Assemblage of β-sheet Aβ monomers into soluble oligomers responsible for neuronal toxicity through mitochondrial dysfunction and membrane receptor binding. (5) Gradual aggregation of Aβ oligomers into insoluble amyloid fibrils and (6) deposits of amyloid senile plaques characteristic of AD. The initially 89 amino acid long islet amyloid polypeptide (IAPP) pre-pro peptides/along with the pro-insulin precursor/are synthesized in the endoplasmic reticulum of the pancreatic islet β-cells and then processed by enzymatic cleavage at both C-terminal and N-terminal to 67 amino acid pro-IAPP peptide. The pro-IAPP intermediate is subsequently cleaved by enzymes/prohormone convertase in the Golgi apparatus and in the secretory granules to form the 37 amino acid IAPP molecules. Mature IAPP stored together with insulin in the secretory granules may undergo misfolding processes, leading to potentially toxic intracellular and subsequent extracellular IAPP oligomers. Overexpression of the human IAPP molecules further induces IAPP aggregation into amyloid fibrils and plaques deposited intra- and extracellularly. IAPP oligomers may enter in the brain by crossing the blood–brain barrier, and IAPP deposits may contribute to AD pathology. Aβ, amyloid-β peptide; APP, amyloid precursor protein; AICD, cytoplasmic polypeptide; BACE1, beta-secretase 1; BBB, blood–brain barrier.
